Or6k14 (MGI:MGI:3030261)
Organism: Mus musculus
Type: Gene Ontology causal activity model

Annotated activities:
- Or6k14 acts causally upstream of or within sensory perception of smell [sequence alignment: PMID 14611657]
- Or6k14 acts causally upstream of or within G protein-coupled receptor signaling pathway [sequence alignment: PMID 14611657]
- Or6k14 has olfactory receptor activity [sequence alignment: PMID 14611657]
Other statements:
- Or6k14 (located in membrane) [sequence alignment: PMID 14611657]